EC 4.1.1.86, diaminobutyrate decarboxylase (SABIO-RK enzyme)
Other names: L-2,4-diaminobutanoate carboxy-lyase (propane-1,3-diamine-forming); DABA DC; L-2,4-diaminobutyrate decarboxylase; L-2,4-diaminobutanoate carboxy-lyase
Class: Lyases > Carbon-carbon lyases > carboxy-lyases

Reactions measured:
- L-2,4-Diaminobutanoate <-> CO2 + 1,3-Diaminopropane
- L-Ornithine <-> CO2 + Putrescine